An enzyme

Reaction:
* UDP-beta-L-arabinofuranose + [protein]-trans-4-hydroxy-L-proline = UDP + [protein]-trans-4-(beta-L-arabinofuranosyl)oxy-L-proline

Substrates:
* UDP-beta-L-arabinofuranose; [protein]-trans-4-hydroxy-L-proline

Products:
* UDP; [protein]-trans-4-(beta-L-arabinofuranosyl)oxy-L-proline

Pathways:
* Other types of O-glycan biosynthesis (map00514)

Name of this enzyme: hydroxyproline O-arabinosyltransferase
EC 2.4.2.58
Class: Transferases > Glycosyltransferases > Pentosyltransferases
Systematic name: UDP-beta-L-arabinofuranose:[protein]-trans-4-hydroxy-L-proline L-arabinofuranosyl transferase (configuration-retaining)
Also called: HPAT

Comment:
* The enzyme, found in plants and mosses, catalyses the O-arabinosylation of hydroxyprolines in hydroxyproline-rich glycoproteins. The enzyme acts on the first hydroxyproline in the motif Val-hydroxyPro-hydroxyPro-Ser.

Orthologs:
* hydroxyproline O-arabinosyltransferase (HPAT, K20782): Arabidopsis AT2G25260, AT5G13500, AT5G25265

History:
* EC 2.4.2.58 created 2016

References:
* Ogawa-Ohnishi M et al. Identification of three hydroxyproline O-arabinosyltransferases in Arabidopsis thaliana. Nat Chem Biol 9:726-30 (2013) PMID:24036508
